Increased, muscular waves in foot
Key event 625, AOP-Wiki

Level of organisation: Organ
Organ: muscle of pes
Upstream events: Inhibition, 5-hydroxytryptamine transporter (5-HTT; SERT); Increased, serotonin (5-HT)
Downstream events: Increased, foot detachment; Increased, locomotion
Taxa (evidence): Helix lucorum, Melibe leonine

Part of:
- 5-hydroxytryptamine transporter (5-HTT; SERT) inhibition leading to population decline (AOP 97, as key event)

How it works:
Serotonin stimulates locomotion and accelerates crawling in gastropods by pedal wave (step) elongation. Results by Pavlova 2001 indicate that dopamine controls snail speed by regulating sole length (amplitude of contraction of the muscle cells involved in pedal waves) and negatively impacts speed; serotonin positively regulates speed and determines the basic step length. For other mollusks that also use pedal waves (muscular waves), the mechanism of regulation by the neurotransmitters serotonin and dopamine are likely conserved.
Mackey and Carew (1983) found the primary target of 5-HT (serotonin)-controlled movement in aplysia (sea snail) was the pedal and pleural ganglia.
In the sea snail, Satterlie and Norekian (1996) identified a symmetrical cluster of pedal serotonergic neurons serves involved in wing spread and cerebral cells which control the activation of the pedal serotonergic neurons.

How it is measured or detected:
In gastropods, muscular wave action and locomotion may be monitored by video or (or photographs)of the snail crawling up a vertical, transparent wall. Waves and interwaves are visible as alternating dark and light transverse bands (Pavlova, 2011.